Respiratory syncytial virus disrupts the airway epithelial barrier by decreasing cortactin and destabilizing F-actin
Respiratory syncytial virus disrupts the airway epithelial barrier by decreasing cortactin and destabilizing F-actin. Nannan Gao, et al. J Cell Sci. 2022 Aug 15;135(16):jcs259871. PMC9481929, F8

A graphical model showing mechanism through which RSV infection induces epithelial barrier dysfunction. RSV infection disrupts the epithelial barrier via attenuating the cortactin/Rap1 signaling pathway and depolymerizing F-actin. In RSV-infected epithelial cells, the protein level of cortactin reduces, which in turn attenuates the activity of the Rap1/Rac1 signaling pathway and leads to F-actin depolymerization. Destabilization of the actin network finally results in disrupted structure and increased permeability of the airway epithelial barrier through disassembly of the AJC, which is extensively associated with the F-actin network. These RSV-induced barrier dysfunctions will be mitigated via activation of Rap1 signaling by Epac activator 8-pCPT-2-O-Me-cAMP-AM or F-actin stabilization by jasplakinolide. This image was created with BioRender.com.

Text mining of the figure suggests these Homo sapiens genes: CDH1, CTNNB1, RAC1
